AXIN1 (axin 1)
Signalling relations curated in SPIKE. Organism: Homo sapiens.

Member of: Axin/GSK3  (complex); AXIN1/2 (family)
Upstream: DIXDC1 inhibits (-) AXIN1 by physical interaction [Wong 2004, PMID 15262978]
Upstream: PP1 inhibits (-) AXIN1 by dephosphorylation [Luo 2007, PMID 17318175]
Upstream: CSNK1A1 activates (+) AXIN1 by phosphorylation [Luo 2007, PMID 17318175]
Upstream: PPP2CA inhibits (-) AXIN1 by dephosphorylation [Strovel 2000, PMID 10644691]
Upstream: DAB2 activates (+) AXIN1 by physical interaction. Zebra fish. Dab2 stabilizes Axin and attenuates Wnt/beta-catenin signaling by preventing PP1 from binding Axin. [Jiang 2009, PMID 19581931]
Downstream: AXIN1 activates (+) GSK3B by physical interaction [Dajani 2003, PMID 12554650] [Balaraman 2006, PMID 16568235] [Hart 1998, PMID 9601641]
Downstream: AXIN1 activates (+) the regulation of MYC by PP2A by physical interaction, acting on MYC [Albihn 2010, PMID 20399964]
Downstream: AXIN1 activates (+) the regulation of CTNNB1 by CSNK1A1 by physical interaction, acting on CSNK1A1 [Amit 2002, PMID 12000790]
Downstream: AXIN1 activates (+) the regulation of CTNNB1 by GSK3B by mrna stability, acting on GSK3B [Nakamura 1998, PMID 9734785]
Interacts with: MAP3K1 (IP) [PMID 20128690]; MAP3K4 [PMID 15262978]; SH3GL1 (IP) [PMID 16169070]; ANP32A (IP) [PMID 16169070, 16713569]; GSK3A (IP) [PMID 17318175]; GSK3B (IP) [PMID 16568235, 17318191]; GAK (IP) [PMID 16169070]; UTP14A (IP) [PMID 16169070]; CCR5 (Y2H) [PMID 17145710]; PPP2CA [PMID 11742073]; PPP1CA (IP) [PMID 17318175]; TRIM29 (IP) [PMID 19249679]; CSNK1E [PMID 10535959]; CRMP1 (IP) [PMID 16169070]; CTNNB1 (IP) [PMID 9734785, 12000790, 17318191]; EEF1A1 (IP) [PMID 16169070]; AXIN1 [PMID 10330181, 16169070]; AXIN1 [PMID 10330181, 16169070]; NCK2 (IP) [PMID 16713569]; DVL1 [PMID 9482734, 10428961, 11278246, 18339531]; DVL2 (IP) [PMID 10329628, 16713569]; SMAD7 [PMID 16601693]; LRP5 [PMID 11336703]; LRP6 [PMID 12897152]; RNF111 (IP) [PMID 16601693]
Interacts with: SMYD2 (Y2H) [PMID 17145710, 17353931]; DIXDC1 [PMID 15262978]